Caption: RvD1 combined with exercise rehabilitation training activates BDNF/TrkB/PI3K/AKT signaling pathway to reduce neuroinflammation after intracerebral hemorrhage and improve neurological prognosis
Paper: Resolvin D1 combined with exercise rehabilitation alleviates neurological injury in mice with intracranial hemorrhage via the BDNF/TrkB/PI3K/AKT pathway. Lv Xiaoyu, et al. Sci Rep. 2024;14(NA). PMC11682414, F9
Pathway figure: Resolvin D1 combined with exercise rehabilitation alleviates neurological injury in mice with intracranial hemorrhage via the BDNF/TrkB/PI3K/AKT pathway
